RNF183 and RNF182 are involved in the regulation of the NFKB pathway
The Role of Tissue-Specific Ubiquitin Ligases, RNF183, RNF186, RNF182 and RNF152, in Disease and Biological Function. Takumi Okamoto, et al. Int J Mol Sci. 2020 Jun;21(11):3921. PMC7313026, F3

RNF183 and RNF182 are involved in the regulation of the NF-κB pathway. First, RNF183 ubiquitylates IκBα. Then, the ubiquitylated IκBα is degraded, and next, the NF-κB pathway is activated. The miR-7 suppresses the transcription of RNF183. TNFα and prolonged ER stress decrease miR-7, resulting in an increased expression of RNF183. RNF182 ubiquitylates and degrades the subunit p65 of NF-κB, and the TLR stimuli induces the expression of RNF182. Both IκBα and the subunit p65 of NF-κB are ubiquitylated with K48 chain. The arrows indicate activation and the T-bars indicate inhibition.
